Organism: Homo sapiens

Complexes listed under this subunit:
- [this subunit] x2 [PDB; PDB:7q62, PDB:7q1y]

Subunit: A2ML1